Pathway: pyridoxal 5'-phosphate salvage
Organism: Saccharophagus degradans (strain 2-40 / ATCC 43961 / DSM 17024)

Class: Cofactor metabolism

Sub-pathway: pyridoxal 5'-phosphate from pyridoxamine 5'-phosphate
Step 1 of 1: Pyridoxine/pyridoxamine 5'-phosphate oxidase, gene pdxH (Sde_2258), UniProt Q21IG1, EC 1.4.3.5
  pyridoxamine 5'-phosphate + O2 + H2O = pyridoxal 5'-phosphate + H2O2 + NH4(+) [RHEA:15817]
  pyridoxine 5'-phosphate + O2 = pyridoxal 5'-phosphate + H2O2 [RHEA:15149]
  Cofactors: FMN
  Evidence for the pathway: by sequence model

Sub-pathway: pyridoxal 5'-phosphate from pyridoxine 5'-phosphate
Step 1 of 1: Pyridoxine/pyridoxamine 5'-phosphate oxidase, gene pdxH (Sde_2258), UniProt Q21IG1, EC 1.4.3.5
  pyridoxamine 5'-phosphate + O2 + H2O = pyridoxal 5'-phosphate + H2O2 + NH4(+) [RHEA:15817]
  pyridoxine 5'-phosphate + O2 = pyridoxal 5'-phosphate + H2O2 [RHEA:15149]
  Cofactors: FMN
  Function: Catalyzes the oxidation of either pyridoxine 5'-phosphate (PNP) or pyridoxamine 5'-phosphate (PMP) into pyridoxal 5'-phosphate (PLP).
  Evidence for the pathway: by sequence model
